MNXR154913: Beta alanyl L alanine transport via ABC system periplasm

Reaction: beta-alaninamide [side 1] + H(+) [side 1] + ADP [side 1] + phosphate [side 1] = beta-alaninamide [side 2] + ATP [side 1] + H2O [side 1]
Mass and charge balanced. Transport between compartments.
Compounds:
- beta-alaninamide (MNXM1092595; chebi:58918), C3H9N2O, charge 1, SMILES NC(=O)CC[NH3+]
- H(+) (MNXM1; mnx:PROTON), H, charge 1, SMILES [H+]
- ADP (MNXM40333; chebi:456216), C10H12N5O10P2, charge -3, SMILES NC1=NC=NC2=C1N=CN2[C@@H]1O[C@H](COP(=O)([O-])OP(=O)([O-])[O-])[C@@H](O)[C@H]1O
- phosphate (MNXM9; chebi:43474), HO4P, charge -2, SMILES [H]OP(=O)([O-])[O-]
- ATP (MNXM3; chebi:30616), C10H12N5O13P3, charge -4, SMILES NC1=NC=NC2=C1N=CN2[C@@H]1O[C@H](COP(=O)([O-])OP(=O)([O-])OP(=O)([O-])[O-])[C@@H](O)[C@H]1O
- H2O (WATER; mnx:WATER), H2O, charge 0, SMILES [H]O[H]

The same reaction in each source database:
- BiGG BLAMDabcpp (Beta alanyl L alanine transport via ABC system periplasm): ADP C10H12N5O10P2 [cytosol] + H+ [cytosol] + Phosphate [cytosol] + Beta Alaninamide [cytosol] = ATP C10H12N5O13P3 [cytosol] + H2O H2O [cytosol] + Beta Alaninamide [periplasm]
